An enzyme class
Reactions measured:
- D-Ribose <-> D-Ribulose
- D-Glucose <-> D-Fructose
- alpha-D-Glucose <-> D-Fructose
- D-Xylose <-> D-Xylulose
- L-Arabinose <-> L-Ribulose
- D-Xylulose <-> D-Lyxose
- alpha-D-Xylose <-> D-Xylulose
- alpha-D-Xylulose <-> alpha-D-Xylose
- alpha-D-Fructofuranose <-> D-Glucose

EC 5.3.1.5, xylose isomerase (SABIO-RK enzyme)
Other names: D-xylose aldose-ketose-isomerase; D-xylose isomerase; D-xylose ketoisomerase; D-xylose ketol-isomerase
Class: Isomerases > Intramolecular oxidoreductases > Interconverting aldoses and ketoses